Physiome JSim model: AlphaKetogluterateDehydrogenase_BISEN_0

MODEL NUMBER: 0415 MODEL NAME: AlphaKetogluterateDehydrogenase_BISEN SHORT DESCRIPTION: Modeling the Alpha-Ketogluterate Dehydrogenase reaction. Translated from BISEN generated Matlab model. DETAILED DESCRIPTION: alpha-Ketogluterate Dehydrogenase (EC 1.2.4.2/EC 2.3.1.61/EC 1.8.1.4):
alpha-Ketogluterate + COAS + NAD + H2O <-> CO2 + SuccinylcoA + NADH + H+
The fourth reaction in the TCA cycle, final point for CO2 release, and is a multi-enzyme complex much like PDH.
Model generated from The Biochemical Simulation Environment (BISEN).
SHORTCOMINGS/GENERAL COMMENTS: - Matlab version has issue with pH, H+ goes negative.
KEY WORDS: TCA, enzyme, BISEN, Cardiac grid, proton, inorganic phosphate, hydrolysis, magnesium, potassium, Gibbs free energy, thermodynamics, Matlab, SuccinateCoA, Ketogluterate, NAD, CO2, carbon dioxide
REFERENCES: J. Vanlier, F. Wu, F. Qi, K. C. Vinnakota, Y. Han, R. K. Dash, F. Yang, D. A. Beard; BISEN: Biochemical Simulation Environment, Bioinformatics, Volume 25, Issue 6, 15 March 2009, Pages 836–837, https://doi.org/10.1093/bioinformatics/btp069
http://virtualrat.org/software/bisen
REVISION HISTORY: Original Author : Christmas Date: 2018/mar/15 Revised by: Date: : description of revision
When citing JSim please use this reference: Butterworth E, Jardine BE, Raymond GM, Neal ML, Bassingthwaighte JB. JSim, an open-source modeling system for data analysis [v3; ref status: indexed, http://f1000r.es/3n0] F1000Research 2014, 2:288 (doi: 10.12688/f1000research.2-288.v3)


Rules and equations
- z1_CO2 = 1 + CO2_valence^2 - (1 + CO2_valence)^2
- pKh_CO2 = pKh_CO20 + pKa_Icorr * z1_CO2 + (1 / T + 1 / T0) * dHKh_CO20 * 1 / R * 0.434292
- z1_COAS = 1 + COAS_valence^2 - (1 + COAS_valence)^2
- z2_COAS = 4 + COAS_valence^2 - (2 + COAS_valence)^2
- z3_COAS = 1 + COAS_valence^2 - (1 + COAS_valence)^2
- pKh_COAS = pKh_COAS0 + pKa_Icorr * z1_COAS
- pKm_COAS = pKm_COAS0 + pKa_Icorr * z2_COAS
- pKk_COAS = pKk_COAS0 + pKa_Icorr * z3_COAS
- Kh_COAS = 10^(pKh_COAS * (-1))
- Kh_CO2 = 10^(pKh_CO2 * (-1))
- drG_AKGDH = drG_NAD0 * (-1) - drG_Keto0 - drG_COAS0 - drG_H2O + drG_NADH0 + drG_CO20 + drG_SucCoA0 + drG_H
- dfH_AKGDH = dfH_NAD0 * (-1) - dfH_Keto0 - dfH_COAS0 - dfH_H2O + dfH_NADH0 + dfH_CO20 + dfH_SucCoA0 + dfH_H
- Nh_AKGDH = Keto_valence^2 * (-1) - NAD_valence^2 - COAS_valence^2 + CO2_valence^2 + NADH_valence^2 + SucCoA_valence^2 + H_valence^2
- drG_AKGDHIcorr = drG_AKGDH - drG_Icorr * Nh_AKGDH * 0.001
- dfH_AKGDHIcorr = dfH_AKGDH + dfH_Icorr * Nh_AKGDH
- P_COAS = 1 + H / Kh_COAS
- P_SucCoA = 1 + H / Kh_SucCoA
- P_ATP = 1 + H / Kh_ATP + Mg / Km_ATP + K / Kk_ATP
- P_ADP = 1 + H / Kh_ADP + Mg / Km_ADP + K / Kk_ADP
- P_CO2 = 1 + H / Kh_CO2
- a = Keto
- b = COAS
- c = NAD
- p = CO2
- q = SucCoA
- r = NADH
- fATP = ATP * (1 + H / Kh_ATP) / P_ATP
- fADP = ADP * (1 + H / Kh_ADP) / P_ADP
- ai = 1 + KaADP / fADP * (1 + fATP / KiATP)
- Keq_AKGDH = exp(drG_AKGDHIcorr / RT * (-1000)) * P_CO2 * P_SucCoA * P_NADH / (P_Keto * P_NAD + P_COAS) / H * c0
- d(NADH)/dt = J_AKGDH * 0.0166667
- J_AKGDH = {Vmf_AKGDH / (1 + KmA / a * ai + KmB / b * (1 + q / Kiq) + KmC / c * (1 + r / Kir1)) / (1 + r / Kir2) * (1 - 1 / Keq_AKGDH * p * q * r / (a * b * c)) if a > 0 and b > 0 and c > 0; otherwise 0} * 60
- pHBpM = H * ATP / Kh_ATP / (Km_ATP * P_ATP^2) * (-1) - H * ADP / Kh_ADP / (Km_ADP * P_ADP^2)
- d(CO2)/dt = J_AKGDH * 0.0166667
- pHBpK = H * ATP / Kh_ATP / (Kk_ATP * P_ATP^2) * (-1) - H * ADP / Kh_ADP / (Kk_ADP * P_ADP^2)
- pHBpH = 1 * COAS / (Kh_COAS * P_COAS^2) + 1 * CO2 / (Kh_CO2 * P_CO2^2) + 1 * SucCoA / (Kh_SucCoA * P_SucCoA^2) + (1 + Mg / Km_ATP + K / Kk_ATP) * ATP / (Kh_ATP * P_ATP^2) + (1 + Mg / Km_ADP + K / Kk_ADP) * ADP / (Kh_ADP * P_ADP^2)
- d(H)/dt = ((pKBpM * pMBpK - a_Mg * a_K) * Phi_H + (a_K * pHBpM - pHBpK * pKBpM) * Phi_Mg * 60 + (a_Mg * pHBpK - pHBpK * pKBpM) * Phi_K * 60) / Denom * 0.0166667
- pMBpH = Mg * ATP / Km_ATP / (Kh_ATP * P_ATP^2) * (-1) - Mg * ADP / Km_ADP / (Kh_ADP * P_ADP^2)
- pMBpK = Mg * ATP / Km_ATP / (Kk_ATP * P_ATP^2) * (-1) - Mg * ADP / Km_ADP / (Kk_ADP * P_ADP^2)
- d(Mg)/dt = ((a_K * pMBpH - pKBpH * pMBpK) * Phi_H + (pKBpH * pHBpK - a_H * a_K) * Phi_Mg * 60 + (a_H * pMBpK - pHBpK * pMBpH) * Phi_K * 60) / Denom * 0.0166667
- pMBpM = (1 + H / Kh_ATP + K / Kk_ATP) * ATP / (Km_ATP * P_ATP^2) + (1 + H / Kh_ADP + K / Kk_ADP) * ADP / (Km_ADP * P_ADP^2)
- pKBpH = K * ATP / Kk_ATP / (Kh_ATP * P_ATP^2) * (-1) - K * ADP / Kk_ADP / (Kh_ADP * P_ADP^2)
- d(K)/dt = ((a_Mg * pKBpH - pKBpM * pMBpH) * Phi_H + (a_H * pKBpM - pKBpH * pHBpM) * Phi_Mg * 60 + (pMBpH * pHBpM - a_H * a_Mg) * Phi_K * 60) / Denom * 0.0166667
- pKBpM = K * ATP / Kk_ATP / (Km_ATP * P_ATP^2) * (-1) - K * ADP / Kk_ADP / (Km_ADP * P_ADP^2)
- pKBpK = (1 + H / Kh_ATP + Mg / Km_ATP) * ATP / (Kk_ATP * P_ATP^2) + (1 + H / Kh_ADP + Mg / Km_ADP) * ADP / (Kk_ADP * P_ADP^2)
- d(Cl)/dt = 0
- J_H = J_AKGDH
- a_H = 1 + pHBpH
- a_Mg = 1 + pMBpM
- RT = 8.31446 * T
- a_K = 1 + pKBpK
- d(Keto)/dt = J_AKGDH * (-1) * 0.0166667
- Denom = a_H * pKBpM * pMBpK + a_K * pHBpM * pMBpH + a_Mg * pHBpK * pKBpH - a_Mg * a_K * a_H - pHBpK * pKBpM * pMBpH - pHBpM * pMBpK * pKBpH
- I = (1 * H + 4 * Mg + 1 * K + 1 * Cl) * 0.5
- alpha_H = T^2 / 1 * (-1.28466e-05) + T^3 / 1 * 9.90399e-08
- alpha_K = 1.10708 - T / 1 * 0.00154508 + 1e-06 * T^2 / 1 * 5.95584
- RTalpha = alpha_K * RT
- drG_Icorr = RTalpha * I^0.5 / (1 + I^0.5 * 1.6)
- dfH_Icorr = alpha_H * I^0.5 / (1 + I^0.5 * 1.6) * 1
- pKa_Icorr = alpha_K * (0.209984 - I^0.5 / (1 + I^0.5 * 1.6)) * 0.434216
- d(SucCoA)/dt = J_AKGDH * 0.0166667
- d(ATP)/dt = 0
- d(COAS)/dt = J_AKGDH * (-1) * 0.0166667
- d(ADP)/dt = 0
- d(NAD)/dt = J_AKGDH * (-1) * 0.0166667
- dfHpKa_Icorr = alpha_H * (I^0.5 / (1 + I^0.5 * 1.6) - 0.209984)
- z1_ATP = 1 + ATP_valence^2 - (1 + ATP_valence)^2
- z2_ATP = 4 + ATP_valence^2 - (2 + ATP_valence)^2
- z3_ATP = 1 + ATP_valence^2 - (1 + ATP_valence)^2
- dHKh_ATP = dHKh_ATP0 + dfHpKa_Icorr * z1_ATP
- dHKm_ATP = dHKm_ATP0 + dfHpKa_Icorr * z2_ATP
- dHKk_ATP = dHKk_ATP0 + dfHpKa_Icorr * z3_ATP
- pKh_ATP = pKh_ATP0 + pKa_Icorr * z1_ATP + (1 / T + 1 / T0) * dHKh_ATP * 1 / R * 0.434292
- pKm_ATP = pKm_ATP0 + pKa_Icorr * z2_ATP + (1 / T + 1 / T0) * dHKm_ATP * 1 / R * 0.434292
- pKk_ATP = pKk_ATP0 + pKa_Icorr * z3_ATP + (1 / T + 1 / T0) * dHKk_ATP * 1 / R * 0.434292
- Kh_ATP = 10^(pKh_ATP * (-1))
- Km_ATP = 10^(pKm_ATP * (-1))
- Kk_ATP = 10^(pKk_ATP * (-1))
- z1_ADP = 1 + ADP_valence^2 - (1 + ADP_valence)^2
- z2_ADP = 4 + ADP_valence^2 - (2 + ADP_valence)^2
- z3_ADP = 1 + ADP_valence^2 - (1 + ADP_valence)^2
- z1_SucCoA = 1 + SucCoA_valence^2 - (1 + SucCoA_valence)^2
- z2_SucCoA = 4 + SucCoA_valence^2 - (2 + SucCoA_valence)^2
- z3_SucCoA = 1 + SucCoA_valence^2 - (1 + SucCoA_valence)^2
- pKh_SucCoA = pKh_SucCoA0 + pKa_Icorr * z1_SucCoA
- dHKh_ADP = dHKh_ADP0 + dfHpKa_Icorr * z1_ADP
- dHKm_ADP = dHKm_ADP0 + dfHpKa_Icorr * z2_ADP
- dHKk_ADP = dHKk_ADP0 + dfHpKa_Icorr * z3_ADP
- pKh_ADP = pKh_ADP0 + pKa_Icorr * z1_ADP + (1 / T + 1 / T0) * dHKh_ADP * 1 / R * 0.434292
- pKm_ADP = pKm_ADP0 + pKa_Icorr * z2_ADP + (1 / T + 1 / T0) * dHKm_ADP * 1 / R * 0.434292
- pKk_ADP = pKk_ADP0 + pKa_Icorr * z3_ADP + (1 / T + 1 / T0) * dHKk_ADP * 1 / R * 0.434292
- Kh_ADP = 10^(pKh_ADP * (-1))
- Km_ADP = 10^(pKm_ADP * (-1))
- Kk_ADP = 10^(pKk_ADP * (-1))
- Kh_SucCoA = 10^(pKh_SucCoA * (-1))

Parameters
pKm_ATP0 = 4.28; SucCoA0 = 0 mM; Kiq = 6.9e-06 M; Cl0 = 70 mM; H0 = 1e-07 M; SucCoA_valence = -1; KaADP = 0.0001 M; dHKk_ATP0 = -1; T0 = 298.15 K; Vmf_AKGDH = 0.01 M/s; drG_COAS0 = 0 kJ/mol; NADH M
CO20 = 0 mM; pKh_CO20 = 9.9; dHKh_SucCoA0 = 0; drG_CO20 = -527.81 kJ/mol; dHKk_SucCoA0 = 0; Phi_Mg M/sec; Keto M; pKm_ADP0 = 3.29; J_Mg = 0 M/sec; NAD0 = 0 mM; pKm_SucCoA0 = 0; ADP M
drG_NAD0 = 0 kJ/mol; dHKk_ADP0 = 0; COAS_valence = -1; Buffer0 = 0; dHKm_COAS0 = 0; dfH_ATP0 = -3619.21 kJ/mol; NADH_valence = -2; COAS0 = 0 mM; Keto_valence = -2; Cl M; dHKh_ATP0 = -2; drG_NADH0 = 22.65 kJ/mol
dHKk_COAS0 = 0; Mg0 = 0.001 M; CO2 M; dHKh_COAS0 = 0; drG_Keto0 = -793.41 kJ/mol; dfH_H = 0 kJ/mol; H2O_valence = 0; pKk_COAS0 = 0; pKm_COAS0 = 0; CO2_valence = -2; dfH_ADP0 = -2626.54 kJ/mol; pKm_CO20 = 0
dfH_H2O = -285.83 kJ/mol; dfH_COAS0 = 0 kJ/mol; Kir2 = 1.27e-05 M; J_K = 0 M/sec; Kir1 = 250 M; dHKh_ADP0 = -2; dHKk_CO20 = 0; drG_H = 0 kJ/mol; pKk_ATP0 = 1.17; Mg M; KiATP = 5e-05 M; pKk_SucCoA0 = 0
pKh_COAS0 = 8.16; NADH0 = 0 mM; ATP_valence = -4; H_valence = 1; SucCoA M; Keto0 = 0 mM; pKh_SucCoA0 = 4; dHKm_ATP0 = -18; Phi_K M/s; pKk_ADP0 = 1; Phi_H M/min; dfH_NADH0 = -31.94 kJ/mol
dfH_CO20 = -677.14 kJ/mol; dHKh_CO20 = 0; drG_SucCoA0 = -509.59 kJ/mol; dfH_Keto0 = 0 kJ/mol; ATP0 = 0 mM; pKh_ATP0 = 6.71; dfH_NAD0 = 0 kJ/mol; NAD_valence = -1; drG_ATP0 = -2768.1 kJ/mol; dHKm_ADP0 = -15; dHKm_SucCoA0 = 0; T = 298.15 K
R = 8.31445 J/(mol*K); K M; K0 = 150 mM; drG_H2O = -237.19 kJ/mol; H M; KmC = 2.1e-05 M; F = 0.096484 kJ/(mol*mV); KmB = 5.5e-05 M; COAS M; KmA = 8e-05 M; NAD M; dfH_SucCoA0 = 0 kJ/mol
c0 = 1 M; pKh_ADP0 = 6.496; ADP0 = 0 mM; P_NAD = 1; drG_ADP0 = -1906.13 kJ/mol; ADP_valence = -3; ATP M; pKk_CO20 = 0; P_NADH = 1; P_Keto = 1; dHKm_CO20 = 0

Initial assignments
- CO2 = CO20 * 0.001
- H = H0
- Mg = Mg0
- K = K0 * 0.001
- Cl = Cl0 * 0.001
- Keto = Keto0 * 0.001
- SucCoA = SucCoA0 * 0.001
- ATP = ATP0 * 0.001
- COAS = COAS0 * 0.001
- ADP = ADP0 * 0.001
- NAD = NAD0 * 0.001
- NADH = NADH0 * 0.001